A5-nAChR and SOX2 signaling cascade is involved in lung cancer progression and immune escape
Nicotine promotes M2 macrophage polarization through α5-nAChR/SOX2/CSF-1 axis in lung adenocarcinoma. Guiyu Kang, et al. Cancer Immunol Immunother. 2025 Jan;74(1). PMC11531455, F7

The α5-nAChR and SOX2 signaling cascade is involved in lung cancer progression and immune escape. Nicotine and cell surface α5-nAChR bind and interact to activate the STAT3/SOX2 signaling pathway, which promotes macrophage M2 polarization by promoting CSF-1 secretion in tumor cells, further promoting the metastatic ability of tumor cells

Text mining of the figure suggests these Homo sapiens genes: TAM, STAT3, SOX2
